YPD1 (SGD:S000002394)
GO-CAM causal activity model. Organism: Saccharomyces cerevisiae S288C.

Annotated activities:
- YPD1 acts in osmosensory signaling via phosphorelay pathway [mutant phenotype: PMID 8808622]
- YPD1 has protein histidine kinase binding; input SLN1 [physical interaction: PMID 8808622]
- YPD1 has transferase activity, transferring phosphorus-containing groups [direct assay: PMID 8808622]
Other statements:
- YPD1 (located in cytoplasm) [direct assay: PMID 14665464]
- YPD1 (located in nucleus) [direct assay: PMID 14665464]